One subsystem of Casini2022 - Methanothermobacter marburgensis Marburg (BioModels MODEL2211290003), a genome-scale metabolic model of Methanothermobacter marburgensis str. Marburg: 2 reactions and 7 genes.

reaction | equation | compartment | EC | gene rule | PMID
Glutamate synthase (F420) | 2-Oxoglutarate + L-Glutamine + reduced coenzyme F420 (8-hydroxy-5-deazaflavin) -> 2 L-Glutamate + oxidized coenzyme F420 (8-hydroxy-5-deazaflavin) + Intracellular proton, H+_c | cytosol | - | ISG34_03195 and (ISG34_03200 or ISG34_02760) and ISG34_03205 and (ISG34_03210 or ISG34_02755) | -
GltS: Glutamate synthase (ferredoxin) | 2-Oxoglutarate + L-Glutamine + 2 Intracellular proton, H+_c + reduced ferredoxin -> 2 L-Glutamate + oxidized ferredoxin | cytosol | 1.4.7.1 | ISG34_01215 | -

Subsystem: Amino Acids (Glutamate)